Automatic matches of the figure's words to Homo sapiens gene names (unchecked): GTF2H1, SQSTM1, KHDRBS1, NUP62, DCTN4, XK, NLRP1, MAPK1, MAPK3, MAPK11, MAPK12, MAPK13, MAPK14, MAPK8, MAPK9, MAPK10, ROS1, MAP1LC3A, LAMP1, ATF7IP, CTSA, CTSB, CTSC, CTSD, CTSE, CTSF, CTSG, CTSH, CTSK, CTSL, CTSO, CTSS, CTSV, CTSW, CTSZ

Caption: The proposed mechanism of the anti-cancer effect of SSPH I in vitro model of HCC. The lysosomal function was impaired by SSPH I, resulting in the autophagosome–lysosome fusion, consequently, exerting antiproliferative action and induces caspase-dependent apoptosis in HepG2 cells. The mechanism was verified using the autophagy inhibitor CQ, ROS inhibitor NAC, and MEK inhibitor U0126. The obtained results indicated that the inhibition of autophagy-dependent apoptosis of HCC cells by SSPH I could be attributed to the increase in ROS and MAPK/ERK1/2 signaling pathway.Abbreviations: HCC, human hepatocellular carcinoma; CQ, chloroquine; NAC, N-acetyl-cysteine; ROS, reactive oxygen species; MAPK, mitogen-activated protein kinase; ERK, extracellular signal-regulated kinase; MEK, mitogen-activated protein kinase kinase.
Paper: SSPH I, a Novel Anti-Cancer Saponin, Inhibits Autophagy and Induces Apoptosis via ROS Accumulation and ERK1/2 Signaling Pathway in Hepatocellular Carcinoma Cells. Jin-ling Zhou, et al. Onco Targets Ther. 2020;13:5979-5991. PMC7320904, F6
Pathway figure: Proposed mechanism of the anti-cancer effect of SSPH I in vitro model of HCC
